Ortholog: arginine amidinotransferase
KEGG ortholog K27989
Symbol: amdT, ktmE
EC: 2.1.4.5

[Functional classification]
- KEGG Orthology (KO) > Not Included in Pathway or Brite > Unclassified: metabolism > Enzymes with EC numbers
- Enzymes > 2. Transferases > 2.1  Transferring one-carbon groups > 2.1.4  Amidinotransferases > 2.1.4.5  arginine amidinotransferase

[Cross-references]
- COG: COG1834

[References]
- Ogasawara Y et al. Characterization of three amidinotransferases involved in the biosynthesis of ketomemicins. Bioorg Med Chem Lett 26:3662-4 (2016) doi:10.1016/j.bmcl.2016.05.090
